Secondary metabolite biosynthesis in Diaporthe helianthi

Class: Secondary metabolite biosynthesis

Member: Atrochrysone carboxyl ACP thioesterase, gene DHEL01_v203953, UniProt A0A2P5I554, EC 3.1.2.-
  (3R)-atrochrysone 2-carbonyl-[ACP] + H2O => (3R)-atrochrysone 2-carboxylate + holo-[ACP] + H(+) [RHEA:64236] PMID:31028901
  Cofactors: Zn(2+)
  Evidence for the pathway: experimental (PMID:31028901)
